treR regulon
Bacillus subtilis 168, CoryneRegNet 7

Regulator gene: BSU_07820, transcriptional regulator (TreR-trehalose)

Targets (1):
Operon starting at BSU_07800
  - treP (BSU_07800), phosphotransferase system (PTS) trehalose-specific enzyme IIBC component: site GTGTTGACTACCTGTATATACAGGAATACAATAT and TGATTATAAGTTGTATATACAAGTTATAAAAA, experimental (DBTBS), PMID 8755887
